Other regulators

Organism: Bacillus subtilis 168
Source: SubtiWiki functional category

Genes and their functions:
- S1290: control of osmolyte uptake
- bmrB (BSU_09700): control of bmrC-bmrD expression
   product: leader peptide
- dnmA (BSU_06760): genome-wide N6-methyladenosine modifications at non-palindromic recognition sites to control promoter activities
   product: DNA methyltransferase
   reaction: formation of m6A DNA modifications at non-palindromic sites [PMID 32324221]
   localization: replisome region and the nucleoid [PMID 36645292]
- tlrBL (new_4005137_4005322_c): control of tlrB expression
   product: leader peptide

Parent categories: Information processing > Regulation of gene expression
